(2E)-hexenoyl-[ACP] + NADPH + H(+) = hexanoyl-[ACP] + NADP(+)
Rhea reaction RHEA:41832

Left side:
- (2E)-hexenoyl-[ACP]: GENERIC:9631; reactive part O-(S-2E-hexenoylpantetheine-4'-phosphoryl)-L-serine residue (CHEBI:78458)
- NADPH [NADPH(4−)]: CHEBI:57783; formula C21H26N7O17P3, charge -4; SMILES NC(=O)C1=CN([C@@H]2O[C@H](COP(=O)([O-])OP(=O)([O-])OC[C@H]3O[C@@H](n4cnc5c(N)ncnc54)[C@H](OP(=O)([O-])[O-])[C@@H]3O)[C@@H](O)[C@H]2O)C=CC1
- H(+) [hydron]: CHEBI:15378; formula H, charge 1; SMILES [H+]
Right side:
- hexanoyl-[ACP]: GENERIC:9632; reactive part O-(S-hexanoylpantetheine-4'-phosphoryl)-L-serine residue (CHEBI:78459)
- NADP(+) [NADP(3−)]: CHEBI:58349; formula C21H25N7O17P3, charge -3; SMILES NC(=O)c1ccc[n+]([C@@H]2O[C@H](COP(=O)([O-])OP(=O)([O-])OC[C@H]3O[C@@H](n4cnc5c(N)ncnc54)[C@H](OP(=O)([O-])[O-])[C@@H]3O)[C@@H](O)[C@H]2O)c1
Reaction SMILES (left to right): *N[C@@H](COP(=O)([O-])OCC(C)(C)[C@@H](O)C(=O)NCCC(=O)NCCSC(=O)/C=C/CCC)C(*)=O.NC(=O)C1=CN([C@@H]2O[C@H](COP(=O)([O-])OP(=O)([O-])OC[C@H]3O[C@@H](N4C=NC5=C4N=CN=C5N)[C@H](OP(=O)([O-])[O-])[C@@H]3O)[C@@H](O)[C@H]2O)C=CC1.[H+]>>*N[C@@H](COP(=O)([O-])OCC(C)(C)[C@@H](O)C(=O)NCCC(=O)NCCSC(=O)CCCCC)C(*)=O.NC(=O)C1=CC=C[N+]([C@@H]2O[C@H](COP(=O)([O-])OP(=O)([O-])OC[C@H]3O[C@@H](N4C=NC5=C4N=CN=C5N)[C@H](OP(=O)([O-])[O-])[C@@H]3O)[C@@H](O)[C@H]2O)=C1
Status: approved, chemically balanced.

Enzymes curated in Swiss-Prot (9 proteins, 5 organisms):
- Homo sapiens (Human): FASN, Fatty acid synthase (P49327; physiological direction left-to-right; experimental; PMID:7567999, PMID:8962082, PMID:9356448); MECR, Enoyl-[acyl-carrier-protein] reductase, mitochondrial (Q9BV79; physiological direction left-to-right; curator inference; PMID:18479707)
- Bos taurus (Bovine): FASN, Fatty acid synthase (Q71SP7; physiological direction left-to-right; curator inference; PMID:16772574); MECR, Enoyl-[acyl-carrier-protein] reductase, mitochondrial (Q7YS70; physiological direction left-to-right; by similarity)
- Gallus gallus (Chicken): FASN, Fatty acid synthase (P12276; physiological direction left-to-right; by similarity)
- Mus musculus (Mouse): Fasn, Fatty acid synthase (P19096; physiological direction left-to-right; by similarity); Mecr, Enoyl-[acyl-carrier-protein] reductase, mitochondrial (Q9DCS3; physiological direction left-to-right; by similarity)
- Rattus norvegicus (Rat): Fasn, Fatty acid synthase (P12785; physiological direction left-to-right; by similarity); Mecr, Enoyl-[acyl-carrier-protein] reductase, mitochondrial (Q9Z311; physiological direction left-to-right; by similarity)

Literature: PMID:7567999, PMID:9356448, PMID:8962082
